Organism: Homo sapiens
Source: CollecTRI
Content: signed transcription factor to target gene interactions collected from curated and text-mined resources

Targets with no sign in the literature, counted as activated by default (2):
- PC (pyruvate carboxylase): ExTRI; PMID 18057023
- SIRT1 (sirtuin 1): ExTRI; PMID 23874301

Transcription factor: FOXD4 (forkhead box D4)
